Pyrimidine Dimers
organism not stated, Comparative Toxicogenomics Database, MeSH D011740

Interactions in context:
- DDB2 protein binds to Pyrimidine Dimers (PMID 24753253)
